Organism: Influenza A virus (A/equine/Prague/1/1956(H7N7))
EC: 3.2.1.18
Specific function: Catalyzes the removal of terminal sialic acid residues from viral and cellular glycoconjugates. Cleaves off the terminal sialic acids on the glycosylated HA during virus budding to facilitate virus release. Additionally helps virus spread through the circulation by further removing sialic acids from the cell surface. These cleavages prevent self-aggregation and ensure the efficient spread of the progeny virus from cell to cell. Otherwise, infection would be limited to one round of replication. Described as a receptor-destroying enzyme because it cleaves a terminal sialic acid from the cellular receptors. May facilitate viral invasion of the upper airways by cleaving the sialic acid moieties on the mucin of the airway epithelial cells. Likely to plays a role in the budding process through its association with lipid rafts during intracellular transport. May additionally display a raft-association independent effect on budding. Plays a role in the determination of host range restriction on replication and virulence. Sialidase activity in late endosome/lysosome traffic seems to enhance virus replication.
Domains: Neur (PF00064)

Gene Ontology:
Biological process: carbohydrate metabolic process; viral budding from plasma membrane
Cellular component: integral to membrane; host cell plasma membrane; virion membrane
Molecular function: metal ion binding; exo-alpha-(2->3)-sialidase activity; exo-alpha-(2->6)-sialidase activity; exo-alpha-(2->8)-sialidase activity

References:
PMID 16439620, PMID 16192481, PMID 15567494, PMID 15744059, PMID 9191869

Protein: Neuraminidase (gene NA, UniProt P88838, HMDBP14419)